Reaction: Tetracosenoyl-CoA + H2O <=> CoA + (15Z)-Tetracosenoic acid
KEGG reaction R08188

## Equation
Tetracosenoyl-CoA + H2O <=> CoA + (15Z)-Tetracosenoic acid

## Compounds
H2O (C00001, H2O)
CoA (C00010, C21H36N7O16P3S)
(15Z)-Tetracosenoic acid (C08323, C24H46O2)
Tetracosenoyl-CoA (C16532, C45H80N7O17P3S)

## Substrate-product pairs
CoA / Tetracosenoyl-CoA (RC00004)
(15Z)-Tetracosenoic acid / Tetracosenoyl-CoA (RC00014)

## Pathways
Biosynthesis of unsaturated fatty acids (map01040)

## Enzymes
(EC 3.1.2.-)
